RPL5 (SGD:S000006052)
Organism: Saccharomyces cerevisiae S288C
Type: Gene Ontology causal activity model

Annotated activities:
- RPL5 has 5S rRNA binding [direct assay: PMID 8764831]
- RPL5 acts in ribosomal large subunit assembly [mutant phenotype: PMID 8474444]
- RPL5 acts in cytoplasmic translation [curator inference: PMID 11983894]
- RPL5 has structural constituent of ribosome [curator inference: PMID 11983894]
Other statements:
- RPL5 (part of cytosolic large ribosomal subunit) [direct assay: PMID 11983894]